TM4SF19-AS1 (Homo sapiens): relations recorded in Comparative Toxicogenomics Database
This database curates links between chemicals and genes. Its gene-to-gene pairs are inferred by rule, often only because both genes are linked to the same chemical, so the cited papers may not show a direct effect.

TM4SF19-AS1 controls expression of DYNLT2B [PMID 33656867]; TM4SF19 [PMID 33656867].
TM4SF19-AS1 is affected by Lactic Acid [PMID 30851411]; bisphenol A [PMID 32387340]; hydroxyl [PMID 33656867]; ozone [PMID 33656867].